A biochemical reaction

[Equation]
D-Serine <=> Pyruvate + Ammonia

[Compounds]
  Ammonia (C00014, NH3)
  Pyruvate (C00022, C3H4O3)
  D-Serine (C00740, C3H7NO3)

[Substrate-product pairs]
  Pyruvate / D-Serine (RC02600)

[Pathways]
  Glycine, serine and threonine metabolism (map00260)
  D-Amino acid metabolism (map00470)
  Metabolic pathways (map01100)

The reaction described above: D-serine ammonia-lyase
KEGG reaction R00221

[Enzymes]
  D-serine ammonia-lyase (EC 4.3.1.18)

[Orthologs]
  D-serine dehydratase (dsdA, K01753): E. coli dsdA
  D-serine ammonia-lyase (DSD1, K20498): budding yeast DSD1

[Cross-references]
  RHEA: 13980
